2-hydroxypenta-2,4-dienoate degradation

Organism: Escherichia coli K-12 MG1655
Source: EcoCyc 27.1

Identifier: PWY-5162
Synonyms: 2-oxopent-4-enoate degradation; 2-ketopentenoate degradation; 2-oxopentenoate degradation; (2Z)-2-hydroxypenta-2,4-dienoate degradation
Pathway class: Carboxylates Degradation
Part of: 3-phenylpropanoate and 3-(3-hydroxyphenyl)propanoate degradation
Linked pathways: acetyl-CoA -> TCA cycle I (prokaryotic); 2-oxopent-4-enoate -> cinnamate and 3-hydroxycinnamate degradation to 2-hydroxypentadienoate -> 3-phenylpropanoate and 3-(3-hydroxyphenyl)propanoate degradation to 2-hydroxypentadienoate
Evidence: experimental
References: PMID 11729263

Summary:
E. coli K-12 can metabolize the phenylpropanoid compounds 3-phenylpropionate, trans-cinnamate, and their hydroxylated derivatives as shown in the pathway links [PMID 6345502, 9098055, 9603882]. These compounds are catabolized to a central intermediate of aerobic aromatic catabolism, 2-oxopent-4-enoate, which is further catabolized as shown in this pathway. For a complete degradation pathway please see the superpathway 3-phenylpropanoate and 3-(3-hydroxyphenyl)propanoate degradation.

In this pathway the MhpD hydratase converts 2-oxopent-4-enoate to 4-hydroxy-2-oxopentanoate, which is then cleaved by the aldolase MhpE to acetaldehyde and pyruvate. MhpF is an acetylating acetaldehyde dehydrogenase that produces acetyl-CoA, which enters the TCA cycle. 

E. coli K-12 can grow on 3-phenylpropionate, 3-(3-hydroxyphenyl)propionate, or 3-hydroxy-trans-cinnamate as sole source of carbon and energy. It cannot grow on trans-cinnamate for unknown reasons, although whole cells can readily oxidize this compound after growth with 3-phenylpropionate [PMID 6345502, 9603882].

Review: [PMID 11729263]

Reaction steps:
1. (2Z)-2-hydroxypenta-2,4-dienoate + H2O => 4-hydroxy-2-oxopentanoate (EC 4.2.1.80; 2-OXOPENT-4-ENOATE-HYDRATASE-RXN)
   enzyme: 2-oxopent-4-enoate hydratase, encoded by mhpD (b0350); cofactors: Mn2+; inhibited by oxalate; evidence: experimental, PMID 6345511, 6345502, 9492273
2. 4-hydroxy-2-oxopentanoate <=> acetaldehyde + pyruvate (EC 4.1.3.39; MHPELY-RXN)
   enzyme: 4-hydroxy-2-oxovalerate aldolase, encoded by mhpE (b0352); Km acetaldehyde 62900 µM; kcat acetaldehyde 205.4 /s; evidence: experimental, PMID 6345502, 9758851, 16782065. Note: The enzyme is highly specific for the acetaldehyde acceptor, but will accept α-ketobutyrate or phenylpyruvate as the carbonyl donor instead of pyruvate. The enzyme is able to catalyze the reverse reaction, but the Keq is 17 M, in favor of the forward reaction [PMID 9758851].
3. NAD+ + coenzyme A + acetaldehyde <=> H+ + NADH + acetyl-CoA (EC 1.2.1.10; ACETALD-DEHYDROG-RXN)
   enzyme: acetaldehyde dehydrogenase (acetylating), encoded by mhpF (b0351); inhibited by acetaldehyde (competitive); Km acetaldehyde 38000 µM, coenzyme A 90 µM, NAD+ 250 µM; kcat acetaldehyde 15.7 /s; evidence: computational, experimental, PMID 9098055, 23237860, 19915031, 24269999, 26384570
   enzyme: acetaldehyde dehydrogenase, encoded by adhE (b1241); activated by a thiol, 3-pyridinecarboxaldehyde adenine dinucleotide, NAD+; inhibited by AMP, ADP-D-ribose, AMP (competitive), guaiacol, benzaldehyde (competitive); Km acetaldehyde 5400 µM; evidence: experimental, PMID 6752127, 10612730, 10922373, 7033467, 17280641. Note: The data from [PMID 4301680] and [PMID 7034777] are for E. coli B using partially purified AdhE, and purified AdhE, respectively. Non-substrates included chloral, formaldehyde, benzaldehyde, and D,L-glyceraldehyde. The substrate butanal was 30-40% as active as acetaldehyde, and propanal was 60% as active [PMID 4301680].
   enzyme: acetaldehyde dehydrogenase, encoded by eutE (b2455); evidence: experimental, PMID 24269999, 26384570

Genes (5): mhpD, mhpE, mhpF, adhE, eutE
